# GEMM_RNA_motif regulon

Organism: Citrobacter koseri ATCC BAA-895
Source: RegPrecise 3
Regulator type: RNA regulatory element
Size: 1 genes in 1 operons
Method: comparative genomics reconstruction; positions are relative to the first gene's start codon

Regulated operons:
- mcp. Element: TTATTGAAAAGGGCA... at -112 (score 22.8). Genes: mcp (CKO_03622): Methyl-accepting chemotaxis protein I (serine chemoreceptor protein).

Biological process: Second messenger response
Effector: Cyclic diguanylate
Regulator family: RF01051
Regulog: GEMM_RNA_motif - Enterobacteriales
